Reaction: NADP+ + 5alpha-Cholest-7-en-3beta-ol <-> H+ + NADPH + 5alpha-Cholesta-7,24-dien-3beta-ol (SABIO-RK)
Pathways: Metabolic pathways; Steroid biosynthesis
KEGG Reaction: R05703